Pathway figure: Traditional Uses, Phytochemistry and Biological Activities of Alocasia Species: A Systematic Review
Paper: Traditional Uses, Phytochemistry and Biological Activities of Alocasia Species: A Systematic Review. Dayar Arbain, et al. Front Pharmacol. 2022;13:849704. PMC9170998, F3
Text mining of the figure suggests these Homo sapiens genes: CDK4, XIAP, APAF1

Caption: Proposed antitumor activity of Alocasia via intrinsic apoptosis. Phosphorylation of Bax by Akt or activated Akt disables its translocation to the mitochondrial membrane, then decreases permeabilization. p-AKT was significantly decreased in a dose-dependent manner, while the treatment did not change AKT expression. It was also found that the expression of Bcl-2 protein decreased and the expression of Bax protein increased which led to an increase of the Bax/Bcl-2 ratio. It was postulated that Alocasia works via following mechanism: 1) PI-3 K/Akt pathway of apoptosis; 2) ERK activity of apoptosis; 3) triggering of mitochondrial pathway; 4) connection by Bcl-2 and Bax; v.G0/G1 cell cycle arrest (). Alocasgenin A represents anticancer compound from Alocasia.
